a 1-acyl-sn-glycero-3-phosphoethanolamine + hexadecanoyl-CoA = 1-acyl-2-hexadecanoyl-sn-glycero-3-phosphoethanolamine + CoA
Rhea reaction RHEA:37767

Left side:
- a 1-acyl-sn-glycero-3-phosphoethanolamine [1-acyl-sn-glycero-3-phosphoethanolamine zwitterion]: CHEBI:64381; formula C6H13NO7PR, charge 0; SMILES [1*]C(=O)OC[C@@H](O)COP(=O)([O-])OCC[NH3+]
- hexadecanoyl-CoA [palmitoyl-CoA(4−)]: CHEBI:57379; formula C37H62N7O17P3S, charge -4; SMILES CCCCCCCCCCCCCCCC(=O)SCCNC(=O)CCNC(=O)[C@H](O)C(C)(C)COP(=O)([O-])OP(=O)([O-])OC[C@H]1O[C@@H](n2cnc3c(N)ncnc32)[C@H](O)[C@@H]1OP(=O)([O-])[O-]
Right side:
- 1-acyl-2-hexadecanoyl-sn-glycero-3-phosphoethanolamine [1-acyl-2-palmitoyl-sn-glycero-3-phosphoethanolamine zwitterion]: CHEBI:75265; formula C22H43NO8PR, charge 0; SMILES *C(=O)OC[C@@H](COP(=O)([O-])OCC[NH3+])OC(=O)CCCCCCCCCCCCCCC
- CoA [coenzyme A(4−)]: CHEBI:57287; formula C21H32N7O16P3S, charge -4; SMILES CC(C)(COP(=O)([O-])OP(=O)([O-])OC[C@H]1O[C@@H](n2cnc3c(N)ncnc32)[C@H](O)[C@@H]1OP(=O)([O-])[O-])[C@@H](O)C(=O)NCCC(=O)NCCS
Reaction SMILES (left to right): [1*]C(=O)OC[C@@H](O)COP(=O)([O-])OCC[NH3+].CCCCCCCCCCCCCCCC(=O)SCCNC(=O)CCNC(=O)[C@H](O)C(C)(C)COP(=O)([O-])OP(=O)([O-])OC[C@H]1O[C@@H](N2C=NC3=C2N=CN=C3N)[C@H](O)[C@@H]1OP(=O)([O-])[O-]>>*C(=O)OC[C@@H](COP(=O)([O-])OCC[NH3+])OC(=O)CCCCCCCCCCCCCCC.CC(C)(COP(=O)([O-])OP(=O)([O-])OC[C@H]1O[C@@H](N2C=NC3=C2N=CN=C3N)[C@H](O)[C@@H]1OP(=O)([O-])[O-])[C@@H](O)C(=O)NCCC(=O)NCCS
Status: approved, chemically balanced.
Gene Ontology function: GO:0106262 1-acylglycerophosphoethanolamine O-acyltransferase activity
Specific form of: a 1-acyl-sn-glycero-3-phosphoethanolamine + an acyl-CoA = a 1,2-diacyl-sn-glycero-3-phosphoethanolamine + CoA (RHEA:32995)

Enzymes curated in Swiss-Prot (3 proteins, 3 organisms):
- Homo sapiens (Human): LPCAT4, Lysophospholipid acyltransferase LPCAT4 (Q643R3; physiological direction left-to-right; experimental; PMID:18458083)
- Saccharomyces cerevisiae (strain ATCC 204508 / S288c) (Baker's yeast): TGL3, Triacylglycerol lipase 3 (P40308; physiological direction left-to-right; experimental; PMID:20016004)
- Mus musculus (Mouse): Lpcat4, Lysophospholipid acyltransferase LPCAT4 (Q6NVG1; physiological direction left-to-right; by similarity)

Literature: PMID:18458083
